Regulated entity: LIMK2
Type: protein
Organism: Homo sapiens
Identifier: P53671
Protein name: LIM domain kinase 2

Curated causal relations that act on it:
- CDC42BPA (Serine/threonine-protein kinase MRCK alpha) up-regulates the activity of LIMK2 by phosphorylation at Thr505 (NDRKKRYtVVGNPYW).
  Evidence (PMID 11340065; Chlorocebus aethiops, COS cell): These results indicate that mrckalpha phosphorylates and activates lim kinases downstream of cdc42, which in turn regulates the actin cytoskeletal reorganization through the phosphorylation and inactivation of adf/cofilin.
- ROCK1 (Rho-associated protein kinase 1) up-regulates LIMK2 by phosphorylation at Thr505 (NDRKKRYtVVGNPYW).
  Evidence (PMID 11018042; Homo sapiens): Specific activation of lim kinase 2 via phosphorylation of threonine 505 by rock, a rho-dependent protein kinase
- ROCK1 (Rho-associated protein kinase 1) up-regulates the activity of LIMK2 by phosphorylation at Thr526 (NGKSYDEtVDIFSFG).
  Evidence (PMID 11018042; Chlorocebus aethiops, COS-7 cell): Specific Activation of LIM kinase 2 via Phosphorylation of Threonine 505 by ROCK, a Rho-dependent Protein Kinase
- PRKCD (Protein kinase C delta type) down-regulates LIMK2 by phosphorylation at Ser283 (EGTLRRRsLRRSNSI).
  Evidence (PMID 15923181; Homo sapiens; Translocation from Cytosol to Nucleus): Activation of pkc by phorbol ester treatment of endothelial cells stimulated limk2 phosphorylation at ser-283 and inhibited nuclear import of limk2
  Evidence (PMID 16820362; Homo sapiens; Translocation from Cytosol to Nucleus): Recently we have shown that limk2 shuttles between cytoplasm and nucleus in endothelial cells and that nuclear import is inhibited by protein kinase c-mediated phosphorylation of ser-283.